fosfomycin biosynthesis

9 reactions in ModelSEED biochemistry, ordered through shared intermediates.

1. phosphoenolpyruvate 2,3-phosphonomutase (rxn00462): 3-Phosphonopyruvate => Phosphoenolpyruvate + H+. EC 5.4.2.9; dG'0 -4.2 +/- 0.0 kcal/mol (openTECR)
2. 3-phosphonopyruvate carboxy-lyase (rxn02845): H+ + 3-Phosphonopyruvate => CO2 + Phosphonoacetaldehyde. EC 4.1.1.82
3. 2-hydroxyethylphosphonate:NAD+ oxidoreductase (rxn16322): NAD + 2-Hydroxyethylphosphonate <=> NADH + H+ + Phosphonoacetaldehyde. EC 1.1.1.309; dG'0 7.3 +/- 0.5 kcal/mol (eQuilibrator)
4. RXN-9010.c (rxn25301): 2-Hydroxyethylphosphonate + Methylcobalamin <=> H+ + Vitamin B12r + 2-Hydroxypropylphosphonate
5. (S)-2-hydroxypropylphosphonate,NADH:oxygen epoxidase (rxn15827): NADH + O2 + H+ + 2-Hydroxypropylphosphonate => 2 H2O + NAD + Fosfomycin. EC 1.14.19.7
6. unnamed reaction (rxn44755): CTP + 2-Hydroxyethylphosphonate <=> PPi + 2-hydroxyethylphosphonate-CMP
7. unnamed reaction (rxn44579): 2 S-Adenosyl-L-methionine + Donor-H2 + 2-hydroxyethylphosphonate-CMP <=> S-Adenosyl-homocysteine + L-Methionine + 2 H+ + 5'-Deoxyadenosine + Acceptor + 2-hydroxyprophylphosphonate-CMP. EC 2.1.1.308
8. unnamed reaction (rxn44546): H2O + 2-hydroxyprophylphosphonate-CMP => CMP + H+ + 2-Hydroxypropylphosphonate
9. (S)-2-hydroxypropylphosphonate,NADH:oxygen epoxidase (rxn39924): H2O2 + 2-Hydroxypropylphosphonate => 2 H2O + Fosfomycin. EC 1.11.1.23

Classes: Antibiotic Biosynthesis; Secondary Metabolite Biosynthesis